ABHD17B: pathway-derived functional interactions
Reactome functional interaction network. Organism: Homo sapiens.

ABHD17B is functionally linked, without direction, to [catalysis, inhibition] HRAS, KRAS, NRAS.
ABHD17B is functionally linked, without direction, to [same reaction] ABHD17A, ABHD17C, LYPLA1.